Ortholog: BPI fold-containing family A
KEGG ortholog K25375
Symbol: BPIFA, SPLUNC

## Genes in model organisms
  Homo sapiens (human): BPIFA3, BPIFA2, BPIFA1
